MNXR110418: reaction in the MetaNetX namespace

Reaction: 9 malonyl-CoA (MNXM1106093) + propanoyl-CoA (MNXM1364266) + Acyl-carrier protein (MNXM740694) = 9 CO2 (MNXM13) + 9 CoA (MNXM727276) + 3,5,7,9,11,13,15,17,19-Nonaoxo-henicosanoyl-[acp] (MNXM733106)
Not balanced or not checked.
Compounds:
- malonyl-CoA (MNXM1106093; chebi:57384), C24H33N7O19P3S, charge -5, SMILES CC(C)(COP(=O)([O-])OP(=O)([O-])OC[C@H]1O[C@@H](N2C=NC3=C2N=CN=C3N)[C@H](O)[C@@H]1OP(=O)([O-])[O-])[C@@H](O)C(=O)NCCC(=O)NCCSC(=O)CC(=O)[O-]
- propanoyl-CoA (MNXM1364266; chebi:57392), C24H36N7O17P3S, charge -4, SMILES CCC(=O)SCCNC(=O)CCNC(=O)[C@H](O)C(C)(C)COP(=O)([O-])OP(=O)([O-])OC[C@H]1O[C@@H](N2C=NC3=C2N=CN=C3N)[C@H](O)[C@@H]1OP(=O)([O-])[O-]
- Acyl-carrier protein (MNXM740694; keggC:C00229), H4S*, charge 0, SMILES [H]S[*]([H])([H])[H]
- CO2 (MNXM13; chebi:16526), CO2, charge 0, SMILES O=C=O
- CoA (MNXM727276; chebi:57287), C21H32N7O16P3S, charge -4, SMILES CC(C)(COP(=O)([O-])OP(=O)([O-])OC[C@H]1O[C@@H](N2C=NC3=C2N=CN=C3N)[C@H](O)[C@@H]1OP(=O)([O-])[O-])[C@@H](O)C(=O)NCCC(=O)NCCS
- 3,5,7,9,11,13,15,17,19-Nonaoxo-henicosanoyl-[acp] (MNXM733106; chebi:31096), C21H23O10S*, charge 0, SMILES [*]SC(=O)CC(=O)CC(=O)CC(=O)CC(=O)CC(=O)CC(=O)CC(=O)CC(=O)CC(=O)CC
EC numbers: 2.3.1.-

The same reaction in each source database:
- KEGG R06644: Propanoyl-CoA + 9 Malonyl-CoA + Acyl-carrier protein <=> 3,5,7,9,11,13,15,17,19-Nonaoxo-henicosanoyl-[acp] + 9 CO2 + 9 CoA
